Curated chemical-gene interactions, Comparative Toxicogenomics Database
Organism: Erythrocebus patas

Interactions in context:
- the compound inhibits the reaction [BCHE protein results in increased hydrolysis of Succinylcholine] (PMID 4985882)

Compound: Isoflurophate (MeSH D007531)
